Promethazine
Bos taurus, Comparative Toxicogenomics Database, MeSH D011398

Interactions in context:
- Promethazine binds to and results in decreased activity of HRH1 protein (PMID 15159029, 6869119)
- Promethazine inhibits the reaction [Pyrilamine binds to HRH1 protein] (PMID 15159029, 6869119)
